Schematic showing the roles of mGluR2/3, mGluR1 and DGK in controlling responses evoked by MF activation
Graded heterogeneity of metabotropic signaling underlies a continuum of cell-intrinsic temporal responses in unipolar brush cells. Chong Guo, et al. Nat Commun. 2021;12:5491. PMC8497507, F7

A UMAP with latent factor loading (left) and major genes involved in synaptic transmission that are differentially regulated along the gradient of the latent factor (right). B Schematics summarizing the role of the mGluR1 pathway, including DGKβ/γ (red) and the mGluR2/3 pathway (blue) in continuous changes in synaptic responses. C Schematics of temporal responses from a small group of UBCs showing the multiscale nature of temporal representation at a population level. D Same five cells normalized and replotted on a logarithmic time axis clearly demonstrate the Weber’s law behavior of the UBC population temporal basis and its ability to support learning over multiple time-scales.

Possible Homo sapiens genes, matched automatically to the figure's text: GRM1, DGKG, DGKB, PLCB4, TRPC3, GRM2, KCNJ6
Possible Mus musculus genes, matched automatically to the figure's text: Grm1, Dgkg, Dgkb, Plcb4, Trpc3, Grm2, Kcnj6
